Pathway: molybdopterin biosynthesis
Organism: Burkholderia cenocepacia (strain HI2424)

Class: Cofactor biosynthesis

Member: Cyclic pyranopterin monophosphate synthase, gene moaC (Bcen2424_2638), UniProt A0KA61, EC 4.6.1.17
  (8S)-3',8-cyclo-7,8-dihydroguanosine 5'-triphosphate = cyclic pyranopterin phosphate + diphosphate [RHEA:49580]
  Function: Catalyzes the conversion of (8S)-3',8-cyclo-7,8-dihydroguanosine 5'-triphosphate to cyclic pyranopterin monophosphate (cPMP).
  Evidence for the pathway: by sequence model
